L-phenylalanine degradation in Ralstonia nicotianae (strain ATCC BAA-1114 / GMI1000) (Ralstonia solanacearum)

Class: Amino-acid degradation

Sub-pathway: acetoacetate and fumarate from L-phenylalanine
Step 1 of 6: Phenylalanine-4-hydroxylase, gene phhA (RSc3355), UniProt Q8XU39, EC 1.14.16.1
  (6R)-L-erythro-5,6,7,8-tetrahydrobiopterin + L-phenylalanine + O2 = (4aS,6R)-4a-hydroxy-L-erythro-5,6,7,8-tetrahydrobiopterin + L-tyrosine [RHEA:20273]
  Cofactors: Fe(2+)
Step 4 of 6: Homogentisate 1,2-dioxygenase, gene hmgA (RSp0691), UniProt Q8XRZ0, EC 1.13.11.5
  homogentisate + O2 = 4-maleylacetoacetate + H(+) [RHEA:15449]
  Cofactors: Fe cation
  Evidence for the pathway: by sequence model
